Complex: Kcna2-Kcnab2 complex
Organism: Rattus norvegicus
Source: CORUM 5.0

Subunits:
1. Kcna2
2. Kcnab2